Organism: Ehrlichia sennetsu (strain ATCC VR-367 / Miyayama) (Neorickettsia sennetsu)

Member: Bifunctional protein FolD, gene folD (NSE_0821), UniProt Q2GCV3, EC 1.5.1.5, 3.5.4.9
  (6R)-5,10-methylene-5,6,7,8-tetrahydrofolate + NADP(+) = (6R)-5,10-methenyltetrahydrofolate + NADPH [RHEA:22812]
  (6R)-5,10-methenyltetrahydrofolate + H2O = (6R)-10-formyltetrahydrofolate + H(+) [RHEA:23700]
  Evidence for the pathway: by sequence model
Member: Serine hydroxymethyltransferase, gene glyA (NSE_0218), UniProt Q2GEI3, EC 2.1.2.1
  (6R)-5,10-methylene-5,6,7,8-tetrahydrofolate + glycine + H2O = (6S)-5,6,7,8-tetrahydrofolate + L-serine [RHEA:15481]
  Cofactors: pyridoxal 5'-phosphate
  Location: Cytoplasm
  Evidence for the pathway: by sequence model

Pathway: tetrahydrofolate interconversion (one-carbon metabolism) in Ehrlichia sennetsu (strain ATCC VR-367 / Miyayama) (Neorickettsia sennetsu).
